Caption: Relationship between important metabolites and key metabolites based on KEGG pathway analysis. Heatmaps represent the changes in the amount of compounds
Paper: Co-analysis of network pharmacology and metabolomics: revealing the mechanism of using mixed strains to produce multi-stage fermentation products of fresh blue honeysuckle (Lonicera caerulea L.) to against hyperlipidemia. Mingjie Jia, et al. Food Chem X. 2025 Jul;29(NA). PMC12341707, F6
Pathway figure: Relationship between important metabolites and key metabolites based on KEGG pathway analysis
